Reaction: diphosphate + omega, mono-trans, poly-cis-pentaprenyl diphosphate = (2Z,6Z,10E)-tetraprenyl diphosphate + isopentenyl diphosphate
Mass and charge balanced.
Compounds:
- diphosphate (MNXM11; chebi:33019), HO7P2, charge -3, SMILES [H]OP(=O)([O-])OP(=O)([O-])[O-]
- omega, mono-trans, poly-cis-pentaprenyl diphosphate (MNXM13314; metacycM:CPD-11978), C25H41O7P2, charge -3, SMILES CC(C)=CCC/C(C)=C/CC/C(C)=C\CC/C(C)=C\CC/C(C)=C\COP(=O)([O-])OP(=O)([O-])[O-]
- (2Z,6Z,10E)-tetraprenyl diphosphate (MNXM728151; metacycM:CPD-11977), C20H33O7P2, charge -3, SMILES CC(C)=CCC/C(C)=C/CC/C(C)=C\CC/C(C)=C\COP(=O)([O-])OP(=O)([O-])[O-]
- isopentenyl diphosphate (MNXM83; chebi:128769), C5H9O7P2, charge -3, SMILES C=C(C)CCOP(=O)([O-])OP(=O)([O-])[O-]

The same reaction in each source database:
- MetaCyc: (2Z,6Z,10E)-tetraprenyl diphosphate + 3-methylbut-3-en-1-yl diphosphate = omega, mono-trans, poly-cis-pentaprenyl diphosphate + diphosphate
- ModelSEED: Isopentenyldiphosphate + (2Z,6Z,10E)-tetraprenyl diphosphate = PPi + H+ + (2Z,6Z,10Z,14E)-pentaprenyl diphosphate

Names: RXN-11018.c
EC numbers: 2.5.1; 2.5.1.-
Source identifiers: MetaCyc RXN-11018, ModelSEED rxn21316
MetaNetX MNXR116653
